Riboflavin metabolism in Saccharomyces cerevisiae S288C
Subsystem of OptFlux repository model iIN800, a genome-scale metabolic model of Saccharomyces cerevisiae S288C. It holds 11 reactions and 6 genes.

reaction | equation | compartment | EC | gene rule | PMID
GTP cyclohydrolase-2 | GTP_C10H16N5O14P3 → formate_CH2O2 + 2,5-diamino-6-hydroxy-4-(5'-phosphoribosylamino)-pyrimidine_C9H16N5O8P + diphosphate_H4O7P2 | cytosol | 3.5.4.25 | RIB1 | -
5-amino-6-(5-phosphoribosylamino)uracil reductase | 2,5-diamino-6-hydroxy-4-(5'-phosphoribosylamino)-pyrimidine_C9H16N5O8P → NH3_H3N + 5-amino-6-(5-phosphoribosylamino)uracil_C9H15N4O9P | cytosol | 1.1.1.193 | RIB7 | -
5-amino-6-(5-phosphoribosylamino)uracil reductase | 5-amino-6-(5-phosphoribosylamino)uracil_C9H15N4O9P + NADPH_C21H30N7O17P3 → 5-amino-6-(5'-phosphoribitylamino)uracil_C9H17N4O9P + NADP(+)_C21H28N7O17P3 | cytosol | 1.1.1.193 | RIB7 | -
Pyrimidine phosphatase | 5-amino-6-(5'-phosphoribitylamino)uracil_C9H17N4O9P → 4-(1-D-ribitylamino)-5-amino-2,6-dihydroxypyrimidine_C9H16N4O6 + phosphate_H3O4P | cytosol | - | - | -
Riboflavin synthase alpha chain | 4-(1-D-ribitylamino)-5-amino-2,6-dihydroxypyrimidine_C9H16N4O6 + 3,4-dihydroxy-2-butanone 4-phosphate_C4H9O6P → 6,7-dimethyl-8-(1-D-ribityl)lumazine_C13H18N4O6 + phosphate_H3O4P | cytosol | 2.5.1.9 | RIB5 | -
Riboflavin kinase | riboflavin_C17H20N4O6 + ATP_C10H16N5O13P3 → FMN_C17H21N4O9P + ADP_C10H15N5O10P2 | mitochondria | 2.7.1.26 | FMN1 | -
FAD synthetase | FMN_C17H21N4O9P + ATP_C10H16N5O13P3 → FAD_C27H33N9O15P2 + diphosphate_H4O7P2 | mitochondria | 2.7.7.2 | - | -
3,4-dihydroxy-2-butanone-4-phosphate synthase | D-ribulose 5-phosphate_C5H11O8P → formate_CH2O2 + 3,4-dihydroxy-2-butanone 4-phosphate_C4H9O6P | cytosol | - | - | -
Riboflavin kinase | riboflavin_C17H20N4O6 + ATP_C10H16N5O13P3 → FMN_C17H21N4O9P + ADP_C10H15N5O10P2 | cytosol | 2.7.1.26 | FMN1 | -
FAD synthetase | FMN_C17H21N4O9P + ATP_C10H16N5O13P3 → FAD_C27H33N9O15P2 + diphosphate_H4O7P2 | cytosol | 2.7.7.2 | FAD1 | -
Acid phosphatase PHO11 | FMN_C17H21N4O9P → riboflavin_C17H20N4O6 + phosphate_H3O4P | cytosol | 3.1.3.2 | PHO11 | -